# Zinc binding alcohol dehydrogenase, domain containing 1 (gene ZADH1, UniProt A7E3P5, BMDBP02482)

Organism: Bos taurus
Type: enzyme
General function: Involved in oxidoreductase activity

## Associated metabolites
Zinc